MNXR119773: reaction in the MetaNetX namespace

Reaction: acetyl-CoA + 9 malonyl-CoA + 22 H(+) + 14 NADPH = (5Z,8Z,11Z,14Z)-eicosatetraenoate + 9 CO2 + 14 NADP(+) + 10 CoA + 8 H2O
Mass and charge balanced.
Compounds:
- acetyl-CoA (MNXM1104266; chebi:57288), C23H34N7O17P3S, charge -4, SMILES CC(=O)SCCNC(=O)CCNC(=O)[C@H](O)C(C)(C)COP(=O)([O-])OP(=O)([O-])OC[C@H]1O[C@@H](N2C=NC3=C2N=CN=C3N)[C@H](O)[C@@H]1OP(=O)([O-])[O-]
- malonyl-CoA (MNXM1106093; chebi:57384), C24H33N7O19P3S, charge -5, SMILES CC(C)(COP(=O)([O-])OP(=O)([O-])OC[C@H]1O[C@@H](N2C=NC3=C2N=CN=C3N)[C@H](O)[C@@H]1OP(=O)([O-])[O-])[C@@H](O)C(=O)NCCC(=O)NCCSC(=O)CC(=O)[O-]
- H(+) (MNXM1; mnx:PROTON), H, charge 1, SMILES [H+]
- NADPH (MNXM738702; chebi:57783), C21H26N7O17P3, charge -4, SMILES NC(=O)C1=CN([C@@H]2O[C@H](COP(=O)([O-])OP(=O)([O-])OC[C@H]3O[C@@H](N4C=NC5=C4N=CN=C5N)[C@H](OP(=O)([O-])[O-])[C@@H]3O)[C@@H](O)[C@H]2O)C=CC1
- (5Z,8Z,11Z,14Z)-eicosatetraenoate (MNXM1107770; chebi:32395), C20H31O2, charge -1, SMILES CCCCC/C=C\C/C=C\C/C=C\C/C=C\CCCC(=O)[O-]
- CO2 (MNXM13; chebi:16526), CO2, charge 0, SMILES O=C=O
- NADP(+) (MNXM5; chebi:58349), C21H25N7O17P3, charge -3, SMILES NC(=O)C1=CC=C[N+]([C@@H]2O[C@H](COP(=O)([O-])OP(=O)([O-])OC[C@H]3O[C@@H](N4C=NC5=C4N=CN=C5N)[C@H](OP(=O)([O-])[O-])[C@@H]3O)[C@@H](O)[C@H]2O)=C1
- CoA (MNXM727276; chebi:57287), C21H32N7O16P3S, charge -4, SMILES CC(C)(COP(=O)([O-])OP(=O)([O-])OC[C@H]1O[C@@H](N2C=NC3=C2N=CN=C3N)[C@H](O)[C@@H]1OP(=O)([O-])[O-])[C@@H](O)C(=O)NCCC(=O)NCCS
- H2O (WATER; mnx:WATER), H2O, charge 0, SMILES [H]O[H]
EC numbers: 2.3.1

The same reaction in each source database:
- MetaCyc RXN-16016: acetyl-CoA + 9 malonyl-CoA + 14 NADPH + 22 H+ => arachidonate + 9 CO2 + 10 coenzyme A + 8 H2O + 14 NADP+
- ModelSEED rxn40743: 14 NADPH + Acetyl-CoA + 22 H+ + 9 Malonyl-CoA = 8 H2O + 14 NADP + 10 CoA + 9 CO2 + Arachidonate
